Candidate Homo sapiens genes, from OCR of the figure and alias matching: CCND1, KRAS, HRAS, NRAS, ZHX2, ARAF, BRAF, RAF1, MAP2K7, MAP2K1, MAP2K2, EPHB2, MAPK1, MAPK3, BAX, PARP1, COL11A2, PARP2, PARP3, PARP4, PARP6, PARP8, PARP9, PARP10, PARP11, PARP12, PARP14, PARP15, PARP16, TNKS, TNKS2, TIPARP

Caption: The inhibitory effect of thymoquinone on the RAS/RAF/MEK/ERK signaling pathway. TQ suppresses ERK activation, leading to decreased proliferation (represented in red) and increased apoptosis (represented in green). The downregulation of proliferation markers Ki-67 and Cyclin D1 (red) indicates reduced tumor cell growth, while the upregulation of apoptotic markers Caspase-3, Bax, and Cleaved Poly(ADP-ribose) polymerase (PARP) (green) promotes programmed cell death. This suggests that TQ exerts its anticancer effects by disrupting the MAPK signaling cascade, ultimately shifting the balance from cancer cell survival to apoptosis
Paper: Thymoquinone Enhances Doxorubicin Efficacy via RAS/RAF Pathway Modulation in Ovarian Adenocarcinoma. Veysel Toprak, et al. Pharmaceutics. 2025 Apr;17(4). PMC12030150, F1
Pathway figure: Inhibitory effect of thymoquinone on the RAS/RAF/MEK/ERK signaling pathway
